hexacosanoate (cpd15240) in ModelSEED biochemistry

formula C26H51O2, charge -1, mass 395.0; SMILES CCCCCCCCCCCCCCCCCCCCCCCCCC(=O)[O-]; InChIKey XMHIUKTWLZUKEX-UHFFFAOYSA-M

Synonyms: CH3-[CH2]24-COO(-); cerate; ceratinate; cerinate; cerotate; cerotic acid; cerylate; cerylic acid

MetaCyc CPD-7832; ChEBI 31013; BiGG hexc

Formed in:
- 2 NADPH + 3 H+ + Malonyl-CoA + tetracosanoate => H2O + 2 NADP + CoA + CO2 + hexacosanoate (rxn09423)
- hexacosanoate [inside] <=> hexacosanoate [outside] (rxn09841)
- H2O + 0.01 episterol ester, yeast-specific <=> H+ + 0.02 Palmitate + 0.03 ocdca + 0.015 Myristic acid + 0.01 Episterol + 0.655 hexadecenoate + 0.01 hexacosanoate + 0.27 octadecenoate (rxn13255)
- H2O + 0.01 ergosterol-ester <=> 0.02 Palmitate + 0.03 ocdca + 0.01 Ergosterol + 0.015 Myristic acid + 0.655 hexadecenoate + 0.01 hexacosanoate + 0.27 octadecenoate (rxn13258)
- H2O + 0.01 fecosterol ester, yeast-specific <=> H+ + 0.02 Palmitate + 0.03 ocdca + 0.01 Fecosterol + 0.015 Myristic acid + 0.655 hexadecenoate + 0.01 hexacosanoate + 0.27 octadecenoate (rxn13288)
- H2O + 0.01 lanosterol ester, yeast-specific <=> H+ + 0.02 Palmitate + 0.03 ocdca + 0.01 Lanosterol + 0.015 Myristic acid + 0.655 hexadecenoate + 0.01 hexacosanoate + 0.27 octadecenoate (rxn13336)
- H2O + 0.01 zymosterol ester, yeast-specific <=> H+ + 0.02 Palmitate + 0.03 ocdca + 0.01 Zymosterol + 0.015 Myristic acid + 0.655 hexadecenoate + 0.01 hexacosanoate + 0.27 octadecenoate (rxn13417)
- H2O + NAD + hexacosanal => NADH + 2 H+ + hexacosanoate (rxn19112, EC 1.2.1.5)
- H2O + NADP + hexacosanal => NADPH + 2 H+ + hexacosanoate (rxn36515, EC 1.2.1.5)
- H2O + NADP + 20-hexacosenal => NADPH + hexacosanoate (rxn36516, EC 1.2.1.5)
- H2O + NAD + 20-hexacosenal => NADH + hexacosanoate (rxn36517, EC 1.2.1.5)
- H2O + NADP + 5-hexacosenal => NADPH + hexacosanoate (rxn36518, EC 1.2.1.5)
- H2O + NAD + 5-hexacosenal => NADH + hexacosanoate (rxn36519, EC 1.2.1.5)
- H2O + NADP + 2 H+ + 17,20-hexacosadienal => NADPH + hexacosanoate (rxn36520, EC 1.2.1.5)
- H2O + NAD + 2 H+ + 17,20-hexacosadienal => NADH + hexacosanoate (rxn36521, EC 1.2.1.5)
- H2O + N-hexacosanoyl-4-hydroxysphinganine <=> Phytosphingosine + hexacosanoate (rxn50243)
- H2O + cerotoyl-CoA => CoA + H+ + hexacosanoate (rxn51249)
- H2O [inside] + ATP [inside] + hexacosanoate [inside] => ADP [inside] + Phosphate [inside] + H+ [inside] + hexacosanoate [outside] (rxn56235)
Consumed in:
- ATP + CoA + H+ + hexacosanoate <=> PPi + AMP + Hexacosanoyl-CoA (rxn09445)
- 30 NADPH + 26 H+ + 15 Malonyl-acyl-carrierprotein- + hexacosanoate <=> 16 H2O + 30 NADP + 15 CO2 + 14 ACP + methoxy meroacid ACP (rxn10630)
- 30 NADPH + 47 H+ + 16 Malonyl-acyl-carrierprotein- + hexacosanoate <=> 17 H2O + 30 NADP + 16 CO2 + 15 ACP + keto meroacid ACP (rxn10636)
- CoA + 2 H+ + hexacosanoate <=> H2O + Hexacosanoyl-CoA (rxn10638)
- 24 NADPH + 20 H+ + 12 Malonyl-acyl-carrierprotein- + hexacosanoate <=> 13 H2O + 24 NADP + 12 CO2 + 11 ACP + alpha meroacid ACP (rxn10656)
- hexacosanoate => 26-hydroxyhexacosanoate (rxn37842)
- O2 + hexacosanoate + reduced [NADPH--hemoprotein reductase] <=> H2O + H+ + 26-hydroxyhexacosanoate + oxidized [NADPH--hemoprotein reductase] (rxn51108)
- ATP + CoA + hexacosanoate <=> PPi + AMP + cerotoyl-CoA (rxn51785)
- Glycine + hexacosanoate <=> H2O + N-hexacosanoylglycine (rxn52405)